ModelSEED model template for archaea, version 6. Each reaction is followed by the functional roles that bring it into a model.

H2O + Cylamic acid <=> Sulfate + Cyclohexanamine (rxn01866; conditional)
H2O + O2 + Cyclohexanamine => NH3 + H2O2 + Cyclohexanone (rxn01600; conditional)
NADH + H+ + Cyclohexanone <=> NAD + Hexalin (rxn01597; conditional)
NAD + trans-1,2-Cyclohexanediol <=> NADH + H+ + 2-Hydroxycyclohexan-1-one (rxn02348; conditional)
NAD + 2-Hydroxycyclohexan-1-one <=> NADH + H+ + Cyclohexan-1,2-dione (rxn02347; conditional)
H+ + 6-Oxohexanoate <=> H2O + Cyclohexan-1,2-dione (rxn03456; conditional)
H2O + epsilon-Caprolactam <=> Epsilcapramine (rxn03657; conditional)
2-Oxoglutarate + Epsilcapramine <=> L-Glutamate + 6-Oxohexanoate (rxn03797; conditional)
H2O + NADP + 6-Oxohexanoate <=> NADPH + 2 H+ + Adipate (rxn03455; conditional)
ATP + CoA + Adipate => PPi + AMP + Adipyl-CoA (rxn04753; conditional)
H+ + N-Cyclohexylformamide <=> H2O + Cyclohexyl isocyanide (rxn04023; conditional)
NAD + cis-Cyclohexane-1,2-diol <=> NADH + H+ + 2-Hydroxycyclohexan-1-one (rxn04471; conditional)
NADPH + O2 + H+ + 2-Hydroxycyclohexan-1-one => H2O + NADP + 1-Oxa-2-oxo-3-hydroxycycloheptane (rxn04472; conditional)
H2O + N-Cyclohexylformamide <=> Formate + Cyclohexanamine (rxn04749; conditional)
FAD + H+ + Adipyl-CoA <=> FADH2 + 5-Carboxy-2-pentenoyl-CoA (rxn04752; conditional)
NADH + O2 + H+ + Cyclohexane => H2O + NAD + Hexalin (rxn04754; conditional)
NADPH + O2 + H+ + Cyclohexanone => H2O + NADP + 2-Oxepanone (rxn01598; conditional)
  requires: cyclohexanone monooxygenase OR Cyclohexanone monooxygenase (EC 1.14.13.22)
H2O + 2-Oxepanone <=> H+ + 6-Hydroxyhexanoate (rxn02663; conditional)
  requires: Gluconolactonase (EC 3.1.1.17)
NADP + 6-Hydroxyhexanoate <=> NADPH + H+ + 6-Oxohexanoate (rxn03546; conditional)
  requires: alcohol dehydrogenase (NADP+) (EC 1.1.1.2)
NAD + 6-Hydroxyhexanoate <=> NADH + H+ + 6-Oxohexanoate (rxn03595; conditional)

The pathway above is Caprolactam degradation.